# CCR4-NOT complex, CNOT7-CNOT6L-specific

Organism: Homo sapiens
Source: CORUM
Cell line: HeLa cells
Purification: coimmunoprecipitation; reverse phase chromatography
Reference: PMID 19558367

The core complex consists of 7 subunits (CNOT1, CNOT2, CNOT3, CNOT9, CNOT10, TAB182 and C2ORF29) and is associated with variable deadenylases (CNOT6, CNOT6L, CNOT7 and CNOT8) (PMID:19558367). Four of the nine subunits of the CCR4-NOT complex (CNOT1, CNOT2, CNOT3, and CNOT6L) are required for Hepatitis C virus infection (PMID:19717417). Bioinformatic analyses confirmed that influenza A virus strain H1N1 significantly regulates the RNA degradation pathway via up-regulation of CCR4-NOT transcription complex subunit 4 (PMID:31271652).

Subunits (9):
- CNOT1 (CCR4-NOT transcription complex subunit 1): CCR4-NOT transcription complex subunit 1
- CNOT10 (CCR4-NOT transcription complex subunit 10): CCR4-NOT transcription complex subunit 10
- CNOT11 (CCR4-NOT transcription complex subunit 11): CCR4-NOT transcription complex subunit 11
- CNOT12 (CCR4-NOT transcription complex subunit 12): 182 kDa tankyrase-1-binding protein
- CNOT2 (CCR4-NOT transcription complex subunit 2): CCR4-NOT transcription complex subunit 2
- CNOT3 (CCR4-NOT transcription complex subunit 3): CCR4-NOT transcription complex subunit 3
- CNOT6L (CCR4-NOT transcription complex subunit 6 like): CCR4-NOT transcription complex subunit 6-like
- CNOT7 (CCR4-NOT transcription complex subunit 7): CCR4-NOT transcription complex subunit 7
- CNOT9 (CCR4-NOT transcription complex subunit 9): CCR4-NOT transcription complex subunit 9

Synonyms: CCR4-NOT deadenylase CNOT7-CNOT6L complex
Functions: nuclear-transcribed mRNA catabolic process, deadenylation-dependent decay; nuclear-transcribed mRNA poly(A) tail shortening; RNA binding; regulation of DNA-templated transcription; viral genome replication; CCR4-NOT complex
